Receptor: RNF43
Organism: Homo sapiens
Protein name: E3 ubiquitin-protein ligase RNF43

Ligands in cell-cell communication lists:
- RSPO2 (R-spondin-2): listed by CellCall (via LIANA), Cellinker (via LIANA), LIANA consensus, NicheNet v2, connectomeDB2020; secreted ligand; PMID 29769720
- RSPO1 (R-spondin-1): listed by CellCall (via LIANA), Cellinker (via LIANA), LIANA consensus, NicheNet v2
- RSPO3 (R-spondin-3): listed by CellCall (via LIANA), Cellinker (via LIANA), LIANA consensus, NicheNet v2
- RSPO4 (R-spondin-4): listed by CellCall (via LIANA), Cellinker (via LIANA), LIANA consensus, NicheNet v2